MRPL52 (Homo sapiens): relations recorded in Comparative Toxicogenomics Database
Pathway Commons computed the links between genes from records about chemicals. Many just mean that two genes share a chemical or a treatment in the cited papers.

MRPL52 has its expression controlled by INS [PMID 28628672].
MRPL52 has its state changed by AQP7 [PMID 11972053, 32406909]; AQP9 [PMID 11972053, 19341753, 32406909]; AS3MT [PMID 28537708, 32406909]; CTSL [PMID 23968587, 32406909]; GSTO1 [PMID 16930657, 32406909]; PNP [PMID 12928150, 19248796, 32406909]; SLCO1B1 [PMID 16479312, 32406909].
MRPL52 is affected by 2-methylcholine [PMID 21179406]; 3-isobutyl-1-methyl-7H-xanthine [PMID 28628672]; Lactic Acid [PMID 30851411]; acrylamide [PMID 32763439]; aflatoxin B1 [PMID 27153756]; all-trans-retinoic acid [PMID 23724009]; aristolochic acid A [PMID 33212167]; arsenite(3-) [PMID 32406909]; bisphenol A [PMID 28628672, 32981897, 36232920]; bisphenol F [PMID 28628672]; cyclosporin A [PMID 20106945]; dexamethasone [PMID 28628672]; indometacin [PMID 28628672]; lipopolysaccharide [PMID 31059760]; ozone [PMID 35430440]; paracetamol [PMID 26690555, 31059760]; sunitinib [PMID 31533062]; urethane [PMID 28818685]; valproic acid [PMID 23179753, 25979313].
MRPL52 is in a complex with G3BP1.